m6A RNA methylation dynamically regulates adipose tissue lipolysis by controlling the stability of key lipolytic gene transcripts
N6-methyladenosine (m6A) methylation in adipose tissue: role, regulation, and therapeutic potential. Quan Liu, et al. Cell Mol Life Sci. 2026 Dec;83(1). PMC13237288, F1

m6A RNA methylation dynamically regulates adipose tissue lipolysis by controlling the stability of key lipolytic gene transcripts. Adipose tissue lipolysis is primarily regulated by the sympathetic nervous system and insulin. Sympathetic stimulation activates β-adrenergic receptors via norepinephrine (NE), triggering the cAMP/PKA pathway, which leads to the phosphorylation of Atgl and Hsl, thereby promoting lipolysis. Under obese conditions, elevated expression of the METTL3/METTL14 methyltransferase complex increases m6A deposition on mRNAs encoding critical lipolytic factors, including Atgl and adrenergic receptors (Adrb2/3). These m6A-modified transcripts are recognized and degraded by the reader protein YTHDF2, suppressing their expression and consequently inhibiting lipolytic signaling. Conversely, in pathological states such as intermittent hypoxia (IH), reduced METTL3 levels lead to decreased m6A methylation on the lipase gene Mgll. This diminishes YTHDF2-mediated mRNA decay, enhances MgllL expression, and promotes lipolysis. Additionally, the m6A demethylase FTO promotes lipolysis by erasing m6A marks from transcripts such as Angptl4 and Plin5, thereby increasing their mRNA stability and protein expression. Leptin has also been shown to upregulate FTO expression in adipose tissue. Figure created with BioRender.com

Possible Homo sapiens genes, matched automatically to the figure's text: ADRB2, ADRB1, ADRB3, METTL14, METTL3, YTHDF2, IH, MALL, MGLL, PLIN5
